EC 2.7.1.B29: 5-phosphomevalonate 3-kinase (BRENDA)

Motoyama, K.; Sobue, F.; Kawaide, H.; Yoshimura, T.; Hemmi, H. Conversion of mevalonate 3-kinase into 5-phosphomevalonate 3-kinase by single amino acid mutations (2019), Appl. Environ. Microbiol., 85, e00256-19 .
Organisms: Thermoplasma acidophilum, Thermoplasma acidophilum AMRC-C165, Thermoplasma acidophilum ATCC 25905, Thermoplasma acidophilum JCM 9062, Thermoplasma acidophilum NBRC 15155
Natural substrates and products: ATP + (R)-5-phosphomevalonate -> ADP + (R)-3,5-bisphosphomevalonate [Thermoplasma acidophilum, Thermoplasma acidophilum JCM 9062, Thermoplasma acidophilum AMRC-C165, Thermoplasma acidophilum ATCC 25905, Thermoplasma acidophilum NBRC 15155]
Substrates and products: substrate specificity analysis, no reactivity toward MVA 5-diphosphate. Electrospray ionization mass spectrometry (ESI-MS) analysis of the product is performed in the negative mode using the direct infusion method [Thermoplasma acidophilum, Thermoplasma acidophilum JCM 9062, Thermoplasma acidophilum AMRC-C165, Thermoplasma acidophilum ATCC 25905, Thermoplasma acidophilum NBRC 15155]
Function: physiological function (a substrate-interacting glutamate residue of Thermoplasma acidophilum mevalonate 3-kinase (EC 2.7.1.185) is replaced by smaller amino acids, including its counterparts in diphosphomevalonate decarboxylase and phosphomevalonate decarboxylase, with the aim of altering substrate specificity. These single amino acid mutations E140S and E140G result in the conversion of mevalonate 3-kinase into 5-phosphomevalonate 3-kinase, which can synthesize 3,5-bisphosphomevalonate from 5-phosphomevalonate. The mutants catalyzing the hitherto undiscovered reaction enables the construction of an artificial mevalonate pathway in Escherichia coli cells, as is demonstrated by the accumulation of lycopene, a red carotenoid pigment) [Thermoplasma acidophilum]
Variants: substrate-interacting glutamate residue E140 of Thermoplasma acidophilum mevalonate 3-kinase (EC 2.7.1.185) is replaced by smaller amino acids, including its counterparts in diphosphomevalonate decarboxylase and phosphomevalonate decarboxylase, with the aim of altering substrate specificity. These single amino acid mutations results in the conversion of mevalonate 3-kinase into 5-phosphomevalonate 3-kinase, which can synthesize 3,5-bisphosphomevalonate from 5-phosphomevalonate. The mutants catalyzing the hitherto undiscovered reaction enables the construction of an artificial mevalonate pathway in Escherichia coli cells, as is demonstrated by the accumulation of lycopene, a red carotenoid pigment. Alternative MVA pathway II overview. Constructed plasmids and strains, overview [Thermoplasma acidophilum]
Cloning: recombinant expression of His-tagged E140 mutants of mevalonate 3-kinase, functioning as 5-phosphomevalonate 3-kinases, in Escherichia coli strain BL21 [Thermoplasma acidophilum]
Purification: recombinant His-tagged enzymes from Escherichia coli strain BL21 by nickel affinity chromatography [Thermoplasma acidophilum]